inf2 (ZFIN:ZDB-GENE-140711-5)
GO-CAM causal activity model. Organism: Danio rerio.

Annotated activities:
- inf2 acts causally upstream of or within podocyte development [mutant phenotype: PMID 26086034]
- inf2 acts causally upstream of or within slit diaphragm assembly [mutant phenotype: PMID 26086034]
- inf2 acts causally upstream of or within glomerular filtration [mutant phenotype: PMID 26086034]
- inf2 acts causally upstream of or within regulation of Rho protein signal transduction [genetic interaction: PMID 26086034]
- inf2 acts causally upstream of or within regulation of small GTPase mediated signal transduction [genetic interaction: PMID 26086034]